A biochemical reaction

[Equation]
Vitamin D3 + Oxygen + 2 Reduced ferredoxin + 2 H+ <=> Calcidiol + 2 Oxidized ferredoxin + H2O

[Compounds]
- H2O (C00001, H2O)
- Oxygen (C00007, O2)
- H+ (C00080, H)
- Reduced ferredoxin (C00138)
- Oxidized ferredoxin (C00139)
- Calcidiol (C01561, C27H44O2)
- Vitamin D3 (C05443, C27H44O)

[Substrate-product pairs]
- Calcidiol / Vitamin D3 (RC00963)

[Pathways]
- Steroid biosynthesis (map00100)
- Metabolic pathways (map01100)
- Biosynthesis of secondary metabolites (map01110)

Name of this reaction: calciol,ferredoxin:oxygen oxidoreductase (1,25-hydroxylating)
KEGG reaction R11458

[Enzymes]
- vitamin D 1,25-hydroxylase (EC 1.14.15.22)

[Orthologs]
- vitamin D 1,25-hydroxylase (CYP105A1, K21146)

[Cross-references]
- RHEA: 50699
